MNXR103007: Phospholipase A2 (phosphatidylglycerol, n-C16:1) (periplasm)

Reaction: (9Z)-hexadecenoate + PG(16:1(9Z)/0:0) = Phosphatidylglycerol (dihexadec-9-enoyl, n-C16:1) + H2O
Mass and charge balanced.
Compounds:
- (9Z)-hexadecenoate (MNXM1107900; chebi:32372), C16H29O2, charge -1, SMILES CCCCCC/C=C\CCCCCCCC(=O)[O-]
- PG(16:1(9Z)/0:0) (MNXM6606; chebi:138795), C22H43O9P, charge 0, SMILES CCCCCC/C=C\CCCCCCCC(=O)OC[C@@H](O)COP(=O)(O)OC[C@@H](O)CO
- Phosphatidylglycerol (dihexadec-9-enoyl, n-C16:1) (MNXM739991; biggM:pg161), C38H70O10P, charge -1, SMILES CCCCCCC=CCCCCCCCC(=O)OCC(COP(=O)([O-])OCC(O)CO)OC(=O)CCCCCCCC=CCCCCCC
- H2O (WATER; mnx:WATER), H2O, charge 0, SMILES [H]O[H]

The same reaction in each source database:
- BiGG PLIPA2G161pp (Phospholipase A2 (phosphatidylglycerol, n-C16:1) (periplasm)): 1-Acyl-sn-glycero-3-phosphoglycerol (n-C16:1) + H+ + Hexadecenoate (n-C16:1) = H2O H2O + Phosphatidylglycerol (dihexadec-9-enoyl, n-C16:1)
